A KEGG ortholog group

## Pathways
ABC transporters (map02010)

## Functional classification
KEGG Orthology (KO) > Brite Hierarchies > Protein families: signaling and cellular processes > Transporters
Transporters > ABC transporters, prokaryotic type > Mineral and organic ion transporters > 2-Aminoethylphosphonate transporter

This ortholog is 2-aminoethylphosphonate transport system substrate-binding protein.
KEGG ortholog K11081
Symbol: phnS

## Cross-references
COG: COG1840
TC: 3.A.1.11.5

## References
Kim AD et al. The 2-aminoethylphosphonate-specific transaminase of the 2-aminoethylphosphonate degradation pathway. J Bacteriol 184:4134-40 (2002) doi:10.1128/JB.184.15.4134-4140.2002
Jiang W et al. Molecular cloning, mapping, and regulation of Pho regulon genes for phosphonate breakdown by the phosphonatase pathway of Salmonella typhimurium LT2. J Bacteriol 177:6411-21 (1995) PMID:7592415
